Serine/threonine-protein kinase MAK (gene MAK, UniProt P20794, HMDBP01344, locus 6p24); also called Male germ cell-associated kinase

Organism: Homo sapiens
Type: enzyme
EC: 2.7.11.1
General function: Involved in protein kinase activity
Specific function: Could play an important function in spermatogenesis
Domains: Pkinase (PF00069)

Associated metabolites
Adenosine triphosphate; ADP

Gene Ontology
Function: catalytic activity; protein kinase activity; protein serine/threonine kinase activity; transferase activity, transferring phosphorus-containing groups; transferase activity; kinase activity; nucleoside binding; purine nucleoside binding; adenyl nucleotide binding; adenyl ribonucleotide binding; atp binding; binding
Process: metabolic process; phosphorylation; phosphate metabolic process; phosphorus metabolic process; cellular metabolic process; protein amino acid phosphorylation

References
PMID 14574404, PMID 17344846, PMID 2183027